Reaction: H2O + 2-Aminobenzoyl-KLRSEKQ-N-(2,4-dinitrophenyl)ethylenediamine <-> SEKQ-N-(2,4-dinitrophenyl)ethylenediamine + 2-Aminobenzoyl-KLR (SABIO-RK)

Homo sapiens: Serine endopeptidases (EC 3.4.21), KLK6 (Q92876). Source: Substrate specificity of human kallikrein 6: salt and glycosaminoglycan activation effects (PMID 16321973).
  2-Aminobenzoyl-KLRSEKQ-N-(2,4-dinitrophenyl)ethylenediamine + H2O => SEKQ-N-(2,4-dinitrophenyl)ethylenediamine + 2-Aminobenzoyl-KLR; recombinant; pH 7.5, 37 °C; Km(2-Aminobenzoyl-KLRSEKQ-N-(2,4-dinitrophenyl)ethylenediamine) 6.6e-06 M, kcat/Km(2-Aminobenzoyl-KLRSEKQ-N-(2,4-dinitrophenyl)ethylenediamine) 2.42e+05 M^-1 s^-1, concentration(unknown compound) 7.5e-09 to 1.5e-08 M, concentration(2-Aminobenzoyl-KLRSEKQ-N-(2,4-dinitrophenyl)ethylenediamine) 1e-07 to 1e-05 M, kcat 1.6 s^-1
  H2O + 2-Aminobenzoyl-KLRSEKQ-N-(2,4-dinitrophenyl)ethylenediamine => SEKQ-N-(2,4-dinitrophenyl)ethylenediamine + 2-Aminobenzoyl-KLR; recombinant; pH 9, 37 °C; kcat 0.2 s^-1, concentration(2-Aminobenzoyl-KLRSEKQ-N-(2,4-dinitrophenyl)ethylenediamine) 1e-07 to 1e-05 M, Km(2-Aminobenzoyl-KLRSEKQ-N-(2,4-dinitrophenyl)ethylenediamine) 1.12e-05 M, kcat/Km(2-Aminobenzoyl-KLRSEKQ-N-(2,4-dinitrophenyl)ethylenediamine) 1.8e+04 M^-1 s^-1, concentration(unknown compound) 7.5e-09 to 1.5e-08 M